Regulon: HrcA regulon
Species: Roseiflexus castenholzii DSM 13941
Database: RegPrecise 3
Biological process: Heat shock response
Effector: Heat shock
Regulator family: HrcA
Regulator locus tag: Rcas_4390
Regulog: HrcA - Chloroflexia
Regulator type: Transcription factor
Regulation mode: repressor
Size: 6 genes in 2 operons
Method: comparative genomics reconstruction; positions are relative to the first gene's start codon

Regulated operons:
Operon groES-groEL
  Sites: CTGGCACTCTCATCTGGCGAGTGCTAA at -145 (score 6.4); TTAGCACTCTTTGGTCAAGAGTGCTAA at -72 (score 7.7)
  groES (Rcas_1212): Heat shock protein 60 family co-chaperone GroES
  groEL (Rcas_1211): Heat shock protein 60 family chaperone GroEL
Operon hrcA-grpE-dnaK-dnaJ
  Site: CTAGCACTCACCGGTCGAGAGTGCTAA at -102 (score 7.2)
  hrcA (Rcas_4390): Heat-inducible transcription repressor HrcA
  grpE (Rcas_4391): Heat shock protein GrpE
  dnaK (Rcas_4392): Chaperone protein DnaK
  dnaJ (Rcas_4393): Chaperone protein DnaJ
